RHEA:19353: choloylglycine hydrolase

Enzyme classification: EC 3.5.1.24, choloylglycine hydrolase
Equation: glycocholate + H2O = cholate + glycine
Left side:
- glycocholate: CHEBI:29746; formula C26H42NO6, charge -1; SMILES C[C@H](CCC(=O)NCC(=O)[O-])[C@H]1CC[C@H]2[C@@H]3[C@H](O)C[C@@H]4C[C@H](O)CC[C@]4(C)[C@H]3C[C@H](O)[C@]12C
- H2O [water]: CHEBI:15377; formula H2O, charge 0; SMILES O
Right side:
- cholate: CHEBI:29747; formula C24H39O5, charge -1; SMILES C[C@H](CCC(=O)[O-])[C@H]1CC[C@H]2[C@@H]3[C@H](O)C[C@@H]4C[C@H](O)CC[C@]4(C)[C@H]3C[C@H](O)[C@]12C
- glycine [glycine zwitterion]: CHEBI:57305; formula C2H5NO2, charge 0; SMILES [NH3+]CC(=O)[O-]
Reaction SMILES (left to right): [H][C@@]12C[C@H](O)CC[C@]1(C)[C@@]1([H])C[C@H](O)[C@@]3(C)[C@@]([H])(CC[C@]3([H])[C@H](C)CCC(=O)NCC(=O)[O-])[C@]1([H])[C@H](O)C2.[H]O[H]>>[H][C@@]12C[C@H](O)CC[C@]1(C)[C@@]1([H])C[C@H](O)[C@@]3(C)[C@@]([H])(CC[C@]3([H])[C@H](C)CCC(=O)[O-])[C@]1([H])[C@H](O)C2.[NH3+]CC(=O)[O-]
Status: approved, chemically balanced.
Gene Ontology function: GO:0045302 choloylglycine hydrolase activity
Cross-references: MetaCyc CHOLOYLGLYCINE-HYDROLASE-RXN; KEGG R05835

Enzymes curated in Swiss-Prot (7 proteins, 7 organisms):
- Bifidobacterium longum: bsh, Bile salt hydrolase/transferase (Q9KK62; physiological direction left-to-right; experimental; PMID:10831430, PMID:16905539)
- Clostridium perfringens (strain 13 / Type A): cbh, Bile salt hydrolase/transferase (P54965; physiological direction left-to-right; experimental; PMID:38326608, PMID:7618863)
- Lactiplantibacillus plantarum (strain ATCC BAA-793 / NCIMB 8826 / WCFS1) (Lactobacillus plantarum): cbh, Bile salt hydrolase/transferase (Q06115; physiological direction left-to-right; experimental; PMID:1476424)
- Lactobacillus acidophilus: bsh, Conjugated bile acid hydrolase (A5HKP3; experimental; PMID:25526498)
- Lactobacillus gasseri (strain ATCC 33323 / DSM 20243 / BCRC 14619 / CIP 102991 / JCM 1131 / KCTC 3163 / NCIMB 11718 / NCTC 13722 / AM63): bsh, Conjugated bile acid hydrolase (A0A805Z5R7; physiological direction left-to-right; experimental; PMID:34066735)
- Bifidobacterium animalis subsp. lactis (strain AD011): bsh, Bile salt hydrolase/transferase (B8DUI5; physiological direction left-to-right; by similarity)
- Bifidobacterium longum subsp. longum (strain ATCC 15707 / DSM 20219 / JCM 1217 / NCTC 11818 / E194b): bsh, Bile salt hydrolase/transferase (P0DXD2; physiological direction left-to-right; by similarity)

Literature: PMID:15823032, PMID:10831430, PMID:7618863, PMID:1476424
